MIR199B (Homo sapiens): relations recorded in Comparative Toxicogenomics Database

MIR199B is affected by (-)-citrinin [PMID 30428381]; Aflatoxin B2 alpha [PMID 30157460]; arecoline [PMID 21750350]; asbestos [PMID 21563230]; ochratoxin A [PMID 30428381]; ozone [PMID 24771714].